Candidate Homo sapiens genes, from OCR of the figure and alias matching: TLR2, RAC1, TNF, TOLLIP, FADD, LBP, CD14, ELL, TAB2, CD40, IRAK4, CPO, CTSK, TLR3, TRA, 100187907

Caption: Toll-like receptor signaling pathway and NF-kappa B signaling pathway regulated by the S100s alteration in HCC.
Paper: Comprehensive Analysis of the Prognosis and Correlations With Immune Infiltration of S100 Protein Family Members in Hepatocellular Carcinoma. Susu Zheng, et al. Front Genet. 2021;12:648156. PMC8013731, F8
Pathway figure: Toll-like receptor signaling pathway and NF-kappa B signaling pathway regulated by the S100s alteration in HCC
